Signaling microdomain for specific PIP2 signal
Agonist-induced Localization of Gq-coupled Receptors and G Protein-gated Inwardly Rectifying K+ (GIRK) Channels to Caveolae Determines Receptor Specificity of Phosphatidylinositol 4,5-Bisphosphate Signaling. Shanyu Cui, et al. J Biol Chem. 2010 Dec 31;285(53):41732-41739. PMC3009900, F6

Schematic diagram of signaling microdomain for specific PIP2 signal. Stimulation of M2AChR/GIRK pathway and ETAR induce the recruitments of each component to Cav-3, which allow ETAR to interact with GIRK channels (upper). In contrast, B2R are dissociated from Cav-3 during B2R stimulation. By losing scaffolding network, they cannot interact with GIRK channel complexes any more (lower).
